MNXR147788: 1-Acyl-sn-glycero-3-phosphocholine acylhydrolase

Reaction: 2-Lysolecithin + H2O = sn-glycerol 3-phosphocholine + Carboxylic acid
Not balanced or not checked.
Compounds:
- 2-Lysolecithin (MNXM1108000; seedM:cpd02601), C9H19NO7P*, charge 0, SMILES [*]C(=O)OCC(O)COP(=O)([O-])OCC[N+](C)(C)C
- H2O (WATER; mnx:WATER), H2O, charge 0, SMILES [H]O[H]
- sn-glycerol 3-phosphocholine (MNXM1369256; chebi:16870), C8H20NO6P, charge 0, SMILES C[N+](C)(C)CCOP(=O)([O-])OC[C@H](O)CO
- Carboxylic acid (MNXM739620; seedM:cpd00049), CHO2*, charge 0, SMILES [*]C(=O)O[H]
EC numbers: 3.1.1.5 (lysophospholipase)

The same reaction in each source database:
- ModelSEED rxn01983 (1-Acyl-sn-glycero-3-phosphocholine acylhydrolase; 2-lysophosphatidylcholine acylhydrolase; R02746): H2O + 2-Lysolecithin = Carboxylic acid + H+ + Glycerophosphocholine
- ModelSEED rxn15666 (2-lysophosphatidylcholine acylhydrolase; 1-Acyl-sn-glycero-3-phosphocholine acylhydrolase; R07291): H2O + 2-Lysolecithin = Carboxylic acid + H+ + Glycerophosphocholine
